Regulon: Bpet3338 regulon
Organism: Bordetella petrii DSM 12804
Source: RegPrecise 3
Regulator type: Transcription factor
Size: 5 genes in 2 operons
Method: comparative genomics reconstruction; positions are relative to the first gene's start codon
Regulator family: GntR/MocR
Regulator locus tag: Bpet3338
Regulog: Bpet3338 - Alcaligenaceae

Regulated operons:
Operon fcbT1-fcbT2-fcbT3-mvaA
  Site: TGGGACAGT-(18)-ACTGTACCT at -133 (score 9.2)
  fcbT1 (Bpet3339): TRAP transporter periplasmic mannitol-binding protein
  fcbT2 (Bpet3340): TRAP-type dicarboxylat transporter, small permease component
  fcbT3 (Bpet3341): TRAP-type dicarboxylat transporter, large component
  mvaA (Bpet3342): 3-hydroxy-3-methylglutaryl-coenzyme A reductase
Operon Bpet3338
  Site: AGGTACAGT-(18)-ACTGTCCCA at -77 (score 9.2)
  Bpet3338: Transcriptional regulator, GntR family domain / Aspartate aminotransferase (EC 2.6.1.1)
